MNXR118725: reaction in the MetaNetX namespace

Reaction: D-xylose (MNXM169454) = aldehydo-D-xylose (MNXM734573)
Mass and charge balanced.

The same reaction in each source database:
- MetaCyc RXN-14503: aldehydo-D-xylose <=> D-xylopyranose
- ModelSEED rxn46630: D-Xylose = Xylose
